1,2,3,4,7,8,9-Heptachlorodibenzofuran
KEGG compound C18112
Also called: 1,2,3,4,7,8,9-HpCDF; PCDF 134

## Properties
- Formula: C12HCl7O
- Exact mass: 405.7847
- Mol weight: 409.30

## Pathways
- Dioxin degradation (map00621)

## Classification
- Endocrine disrupting compounds > Dioxins and dioxin-like compounds > PCDFs

## Cross-references
- CAS: 55673-89-7
- PubChem: 96024329
- ChEBI: 81514
- J-GLOBAL: J401.110D
